Organism: Escherichia coli K-12 MG1655
Source: RegulonDB 14.5
Location: 1153300-1157574, forward strand
Promoter sequences: the transcription start is the capital letter

Genes in order:
1. pabC (b1096): aminodeoxychorismate lyase
2. mltG (b1097): endolytic murein transglycosylase
3. tmk (b1098): Tmk
4. holB (b1099): DNA polymerase III subunit δ'
5. ycfH (b1100): putative metal-dependent hydrolase YcfH

Transcription units:
- pabC, mltG, tmk, holB, ycfH. Weak evidence.

Operon: pabC-mltG-tmk-holB-ycfH
